Relations of Homo sapiens DBT in Comparative Toxicogenomics Database, through Pathway Commons
Gene-to-gene relations here were derived automatically, often by joining two papers through a shared chemical. They need not mean that one gene acts on the other.

DBT has its expression controlled by NOG [PMID 27188386].
DBT has its state changed by AQP7 [PMID 11972053, 32406909]; AQP9 [PMID 11972053, 19341753, 32406909]; AS3MT [PMID 28537708, 32406909]; CTSL [PMID 23968587, 32406909]; GSTO1 [PMID 16930657, 32406909]; PNP [PMID 12928150, 19248796, 32406909]; SLCO1B1 [PMID 16479312, 32406909].
DBT is affected by 2-methylcholine [PMID 21179406]; 4,4'-sulfonyldiphenol [PMID 34186270]; Arsenic Trioxide [PMID 20458559]; Bisphenol B [PMID 34186270]; FR900359 [PMID 37730182]; Zinc deficiency [PMID 18356318]; aflatoxin B1 [PMID 30157460]; arsenite(3-) [PMID 32406909]; atrazine [PMID 22378314]; benzo[a]pyrene [PMID 30157460, 32234424]; benzo[a]pyrene diol epoxide I [PMID 20018196]; benzo[e]pyrene [PMID 30157460]; bisphenol A [PMID 34186270]; carbamazepine [PMID 24752500]; coumarin [PMID 35688186]; crocidolite asbestos [PMID 24160326]; crotonaldehyde [PMID 20471460]; cyclosporin A [PMID 20106945, 25562108]; diclofenac [PMID 24752500]; dorsomorphin [PMID 27188386]; formaldehyde [PMID 23649840]; hydroquinone [PMID 31256213]; isobutanol [PMID 29432896]; isotretinoin [PMID 20436886]; mercury dichloride [PMID 27188386].
DBT is affected by methapyrilene [PMID 30157460]; methylmercury chloride [PMID 23179753]; nickel atom [PMID 25583101]; paracetamol [PMID 22230336, 29067470, 33387578]; torcetrapib [PMID 23228038]; tunicamycin [PMID 22378314]; valproic acid [PMID 23179753, 25979313, 29154799].
DBT is in a complex with G3BP1.